1-O-hexadecyl-2-acetyl-sn-glycero-3-phosphocholine (cpd39872) in ModelSEED biochemistry

formula C26H54NO7P, charge 0; SMILES CCCCCCCCCCCCCCCCOC[C@H](COP(=O)([O-])OCC[N+](C)(C)C)OC(C)=O; InChIKey HVAUUPRFYPCOCA-AREMUKBSSA-N

Synonyms: (2R)-2-acetoxy-3-(hexadecyloxy)propyl 2-(trimethylammonio)ethyl phosphate; (R)-7-(acetyloxy)-4-hydroxy-N,N,N-trimethyl-3,5,9-trioxa-4-phosphapentacosan-1-aminium hydroxide inner salt 4-oxide; 1-O-hexadecyl PAF; 1-O-hexadecyl-2-O-acetyl-sn-glycero-3-phosophocholine; 1-O-hexadecyl-2-O-acetyl-sn-glyceryl-3-phosphorylcholine; 1-O-hexadecyl-2-acetyl-sn-glyceryl-3-phosphorylcholine; 1-O-hexadecyl-platelet-activating factor; 1-hexadecyl-2-acetyl-sn-glycero-3-phosphocholine

ChEBI 44811

Formed in:
- Acetyl-CoA + 1-O-hexadecyl-sn-glycero-3-phosphocholine <=> CoA + 1-O-hexadecyl-2-acetyl-sn-glycero-3-phosphocholine (rxn50710)
- H2O [inside] + ATP [inside] + 1-O-hexadecyl-2-acetyl-sn-glycero-3-phosphocholine [inside] => ADP [inside] + Phosphate [inside] + H+ [inside] + 1-O-hexadecyl-2-acetyl-sn-glycero-3-phosphocholine [outside] (rxn52811)
- CDPcholine + 1-O-hexadecyl-2-acetyl-sn-glycerol <=> CMP + H+ + 1-O-hexadecyl-2-acetyl-sn-glycero-3-phosphocholine (rxn53689)
Consumed in:
- H2O + 1-O-hexadecyl-2-acetyl-sn-glycero-3-phosphocholine => Acetate + H+ + 1-O-hexadecyl-sn-glycero-3-phosphocholine (rxn51184)
- 1-Alkenylglycerophosphoethanolamine + 1-O-hexadecyl-2-acetyl-sn-glycero-3-phosphocholine <=> 1-O-hexadecyl-sn-glycero-3-phosphocholine + 1-O-(1Z-alkenyl)-2-acetyl-sn-glycero-3-phosphoethanolamine (rxn51385)
- Sphingoid + 1-O-hexadecyl-2-acetyl-sn-glycero-3-phosphocholine <=> H+ + N-(acetyl)-sphing-4-enine + 1-O-hexadecyl-sn-glycero-3-phosphocholine (rxn51387)